P3 protein (gene SLC10A3, UniProt Q0V8N6, BMDBP02276)

Organism: Bos taurus
Type: enzyme
General function: Involved in bile acid:sodium symporter activity
Specific function: The ubiquitous expression and the conservation of the sequence in distant animal species suggest that the gene codes for a protein with housekeeping functions.

Associated metabolites:
Sodium